Pathway figure: Functional annotations of highly nitrate-sensitive (HNS) gene set and model of nitrate assimilation and regulatory components in Phaeodactylum tricornutum
Paper: Evolution and regulation of nitrogen flux through compartmentalized metabolic networks in a marine diatom. Sarah R. Smith, et al. Nat Commun. 2019;10:4552. PMC6779911, Fig. 2
Text mining of the figure suggests these Homo sapiens genes: NAT2, CS, TG, TF, NONO

Caption: Functional annotations of highly nitrate-sensitive (HNS) gene set and model of nitrate assimilation and regulatory components in Phaeodactylum tricornutum. a Cellular processes and associated annotation descriptions of the HNS; numbers indicate total genes belonging to each process and percentage of the HNS that process comprises. When possible, the gene name is indicated, otherwise, pFAM descriptions are shown. Full annotations are available in Supplementary Data . Phatr3 model IDs are shown for each gene. Asterisk (*) = gene or process is not depicted in b. b Scheme (after Sanz-Luque et al.) of nitrate assimilation pathway showing HNS genes with putative roles in nitric oxide metabolism (THB, NOD) and posttranscriptional and posttranslational regulation of unknown mRNA and protein targets. The HNS genes of the ornithine biosynthesis pathway and TCA cycle are also depicted. cER chloroplast endoplasmic reticulum
